SynGO synapse annotation of Slc6a9
GO-CAM causal activity model. Organism: Rattus norvegicus.
Rationale: Immunohistochemical analysis of GlyT1 expression in neurons. Figure 6 A-F: Pre-embedding immunogold staining of GLYT1 in the hippocampus the neocortex, and the spinal cord. Figure 6 G-I, K: Post-embedding immunogold of GLYT1 in the dentate gyrus and the molecular layer of the cerebellum. The profiles show localization in both the pre- and postsynaptic compartments, as well as in glial processes. Figure 6G shows post-embedding immunogold staining for GLYT1 at the post synaptic density. Figure 6J shows double post-embedding immunogold labeling for GLYT1 and NMDAR in the hippocampus, and demonstrates colocalization at the postsynaptic density. 2/7/2017 Pim - Annotation was not made agains the membrane part of the PSD because staining does not suggest membrane localization.. Experimental description: "Localization of the GLYT1 glycine transporter at glutamatergic synapses in the rat brain"
Gene products: Slc6a9

Annotated activities:
1. activity of Slc6a9 [electron microscopy, immunodetection assay: PMID 15749988]
   occurs in: postsynaptic density (part of hippocampal mossy fiber to CA3 synapse) [PMID 15749988]

2. activity of Slc6a9 [electron microscopy, immunodetection assay: PMID 15749988]
   occurs in: postsynaptic density (part of parallel fiber to Purkinje cell synapse) [PMID 15749988]

3. activity of Slc6a9 [electron microscopy, immunodetection assay: PMID 15749988]
   occurs in: postsynaptic density (part of neocortex) [PMID 15749988]